Possible Homo sapiens genes, matched automatically to the figure's text: OMP, AN, FGFR2, NOTCH4, NOTCH1, NOTCH3, NOTCH2, EGF, EGFR, ERAS, BRAF, CTNNB1, MTOR, APC, TET2, INA

Caption: Important signaling pathways of potential therapeutic significance in patients with BTC.Abbreviations: AKT/PKB, protein kinase B; ARID1A, AT-rich interactive domain containing protein 1A; BAP1, BRCA1-associated protein 1; BRAF, V-Raf murine sarcoma viral oncogene homolog B; BTC, biliary tract cancer; Dvl, disheveled protein; ErbB1, erythroblastic leukemia viral oncogene 1; ErbB2, erythroblastic leukemia viral oncogene 2; FGFR, fibroblast growth factor receptor; FZD, frizzled family; HDAC, histone deacetylase; IDH, isocitrate dehydrogenase; KRAS, Kirsten rat sarcoma viral oncogene homolog; MAPK/ERK pathway, mitogen-activated protein kinase/extracellular signal-regulated kinase pathway; mTOR, mammalian target of rapamycin; NADP, nicotinamide adenine dinucleotide phosphate; NADPH (reduced), nicotinamide adenine dinucleotide phosphate; PDGFR, plasma-derived growth factor receptor; PI3KCA, phosphatidylinositol-4,5-bisphosphate 3-kinase catalytic subunit A; PKA, protein kinase; PORC, serine O-palmitoyltransferase porcupine protein; PTEN, phosphatase and tensin homolog; RNF43, ubiquitin E3 ligase ring finger 43; TCF, T cell factor; VEGFR, vascular endothelial growth factor receptor; Wnt, Wingless-related integration; ZNRF3, E3 ubiquitin ligase zinc and ring finger 3.
Paper: Biliary tract cancers: current knowledge, clinical candidates and future challenges. Noor-ul-Ain Tariq, et al. Cancer Manag Res. 2019;11:2623-2642. PMC6446989, F2
Pathway figure: Biliary tract cancers: current knowledge, clinical candidates and future challenges.
